Schematic presentation of the surfactant homeostasis of the alveolar epithelial cells
Excessive Extracellular ATP Desensitizes P2Y2 and P2X4 ATP Receptors Provoking Surfactant Impairment Ending in Ventilation-Induced Lung Injury. Djo Hasan, et al. Int J Mol Sci. 2018 Apr;19(4):1185. PMC5979391, F2

Schematic presentation of the surfactant homeostasis of the alveolar epithelial cells. (A) A perivesicular F-actin coating is formed around the fused LBs after the initial LB fusion pore has developed. Several types of fusion pore development are described []: (1) 80% of the F-actin-coated fused LBs release surfactant and the LB membrane becomes part of the plasma membrane (kiss-coat-and-release) followed by the disappearance of the F-actin coat; (2) 10% of the F-actin-coated fused LBs discontinued the fusion process and returned inside the cell (kiss-coat-and-run); (3) In the remaining F-actin-coated LBs the fusion process was arrested for a certain time (<20 min) (kiss-coat-and-wait) []. The endocytosis of SAs occurs through a clathrin-dependent pathway [] by the activation of several types of SP-A receptors [,,,,] and a SP-D receptor []. The SP-D receptor is a GPR116, also known as Ig-Hepta that are highly expressed in the lung []. Besides SAs uptake, this process also inhibits the surfactant exocytosis and contributes to the control of extracellular surfactant homeostasis [,]. (B) The activation of the pro-inflammatory response of the innate immune system through the activation of the P2X7Rs by extracellular ATP at >300 μM concentrations (ATP molecules at these concentrations act as DAMPs) leads to the recruitment and activation of neutrophils. The recruited and activated neutrophils cause the degradation of SP-D and SP-A leading to a deficiency of SP-D and SP-A [,] preventing the clathrin-dependent recycling of the majority of SAs and aborting the above-mentioned inhibition of the trafficking, semi-fusion and fusion of the LBs with the cell membrane. AT I: Alveolar epithelial type I cell; AT II: Alveolar epithelial type II cell; ER: Endoplasmic reticulum; LB: Lamellar body; MVB: multivesicular body; SP-A: Surfactant protein A; SP-D: Surfactant protein D; SAs: Surfactant small aggregates; LAs: Surfactant large aggregates; GPR116: G protein-coupled receptor 116; DAMPs: danger-associated molecular patterns.
